MNXR120642: reaction in the MetaNetX namespace

Reaction: UDP-2,4-diacetamido-2,4,6-trideoxy-beta-L-gulose (MNXM1100917) + H2O (WATER) = UDP (MNXM1102128) + 2,4-Diacetamido-2,4,6-trideoxy-beta-L-gulose (MNXM164082) + 3 H(+) (MNXM1)
Mass and charge balanced.
Compounds:
- UDP-2,4-diacetamido-2,4,6-trideoxy-beta-L-gulose (MNXM1100917; keggC:C22253), C19H30N4O16P2, charge 0, SMILES CC(=O)N[C@@H]1[C@@H](OP(=O)(O)OP(=O)(O)OC[C@H]2O[C@@H](N3C=CC(=O)NC3=O)[C@H](O)[C@@H]2O)O[C@@H](C)[C@@H](NC(C)=O)[C@@H]1O
- H2O (WATER; mnx:WATER), H2O, charge 0, SMILES [H]O[H]
- UDP (MNXM1102128; chebi:58223), C9H11N2O12P2, charge -3, SMILES O=C1C=CN([C@@H]2O[C@H](COP(=O)([O-])OP(=O)([O-])[O-])[C@@H](O)[C@H]2O)C(=O)N1
- 2,4-Diacetamido-2,4,6-trideoxy-beta-L-gulose (MNXM164082; keggC:C22254), C10H18N2O5, charge 0, SMILES CC(=O)N[C@H]1[C@H](O)[C@H](NC(C)=O)[C@@H](O)O[C@H]1C
- H(+) (MNXM1; mnx:PROTON), H, charge 1, SMILES [H+]
EC numbers: 3.6.1; 3.6.1.-

The same reaction in each source database:
- KEGG R12564: UDP-2,4-diacetamido-2,4,6-trideoxy-beta-L-gulose + H2O <=> 2,4-Diacetamido-2,4,6-trideoxy-beta-L-gulose + UDP
- MetaCyc RXN-17079: UDP-2,4-diacetamido-2,4,6-trideoxy-beta-L-gulopyranose + H2O => 2,4-diacetamido-2,4,6-trideoxy-beta-L-gulopyranose + UDP + H+
- ModelSEED rxn48562: H2O + UDP-2,4-diacetamido-2,4,6-trideoxy-beta-L-gulopyranose = UDP + 2,4-diacetamido-2,4,6-trideoxy-beta-L-gulopyranose
